CD3D: innate immunity interactions
Curated in InnateDB. Organism: Homo sapiens.

CD3E directly interacts with with CD3D (direct interaction). anti bait coimmunoprecipitation, PMID 17023417